Data on one enzyme class from the literature (BRENDA) (part 4 of 5)
Reaction: an (S)-2-hydroxy carboxylate + O2 = a 2-oxo carboxylate + H2O2

Liu, L.; Tong, H.; Dong, X. Function of the pyruvate oxidase-lactate oxidase cascade in interspecies competition between Streptococcus oligofermentans and Streptococcus mutans (2012), Appl. Environ. Microbiol., 78, 2120-2127.
Organisms: Streptococcus cristatus
Natural substrates and products: (S)-lactate + O2 -> pyruvate + H2O2
Function: metabolism (inactivation of gene pox encoding pyruvate oxidase causes a dramatic reduction in H2O2 production from lactate, suggesting a synergistic action of the two oxidases in converting lactate into H2O2. The pox mutant of Streptomyces oligofermentans fails to inhibit Streptomyces mutans even though lox is active); physiological function (H2O2 production, especially lactate oxidase, allows Streptomyces oligofermentans to out-compete Streptomyces mutans in oral commensals, the enzyme mainly contributes to H2O2 production in stationary phase. But lactate oxidase requires cofunction of pyruvate oxidase for successfully inhibiting Streptomyces mutans)
Source tissue: the enzyme is expressed throughout the growth phase, and expression of the lox gene increases by about 2.5fold when cells enter the stationary phase

Barawkar, D.A.; Bandyopadhyay, A.; Deshpande, A.; Koul, S.; Kandalkar, S.; Patil, P.; Khose, G.; Vyas, S.; Mone, M.; Bhosale, S.; Singh, U.; De, S.; Meru, A.; Gundu, J.; Chugh, A.; Palle, V.P.; Mookhtiar, K.A.; Vacca, J.P.; Chakravarty, P.K.; Nargund, R.P.; Wright, S.D.; Roy, S.; Graziano, M.P.; Cully, D.; Ca, C.a.i. Discovery of pyrazole carboxylic acids as potent inhibitors of rat long chain L-2-hydroxy acid oxidase (2012), Bioorg. Med. Chem. Lett., 22, 4341-4347.
Organisms: Homo sapiens, Rattus norvegicus
Cofactors: FMN (dependent on) [Homo sapiens, Rattus norvegicus]
Inhibitors (-): 3-benzyl-4-[[4-(4-fluorophenyl)pyridin-2-yl]methyl]-1H-pyrazole-5-carboxylic acid [Homo sapiens, Rattus norvegicus]; 3-ethoxy-4-[[4-(4-fluorophenyl)pyridin-2-yl]methyl]-1H-pyrazole-5-carboxylic acid [Homo sapiens, Rattus norvegicus]; 3-ethyl-4-[[4-(4-fluorophenyl)pyridin-2-yl]methyl]-1H-pyrazole-5-carboxylic acid [Homo sapiens, Rattus norvegicus]; 3-methyl-4-(2-phenoxybenzyl)-1H-pyrazole-5-carboxylic acid [Homo sapiens, Rattus norvegicus]; 3-methyl-4-(2-phenylethyl)-1H-pyrazole-5-carboxylic acid [Rattus norvegicus]; 3-methyl-4-(3-phenoxybenzyl)-1H-pyrazole-5-carboxylic acid [Homo sapiens, Rattus norvegicus]; 3-methyl-4-(4-phenoxybenzyl)-1H-pyrazole-5-carboxylic acid [Homo sapiens, Rattus norvegicus]; 3-methyl-4-(naphthalen-1-ylmethyl)-1H-pyrazole-5-carboxylic acid [Homo sapiens, Rattus norvegicus]; 3-methyl-4-(naphthalen-2-ylmethyl)-1H-pyrazole-5-carboxylic acid [Homo sapiens, Rattus norvegicus]; 3-methyl-4-(quinolin-2-ylmethyl)-1H-pyrazole-5-carboxylic acid [Homo sapiens, Rattus norvegicus]; 3-methyl-4-[2-(trifluoromethoxy)benzyl]-1H-pyrazole-5-carboxylic acid [Homo sapiens, Rattus norvegicus]; 3-methyl-4-[2-(trifluoromethyl)benzyl]-1H-pyrazole-5-carboxylic acid [Homo sapiens, Rattus norvegicus]; 3-methyl-4-[3-(pyridin-3-yl)benzyl]-1H-pyrazole-5-carboxylic acid [Homo sapiens, Rattus norvegicus]; 3-methyl-4-[3-(pyridin-4-yl)benzyl]-1H-pyrazole-5-carboxylic acid [Homo sapiens, Rattus norvegicus]; 3-methyl-4-[3-(trifluoromethyl)benzyl]-1H-pyrazole-5-carboxylic acid [Homo sapiens, Rattus norvegicus]; 3-methyl-4-[4-(trifluoromethoxy)benzyl]-1H-pyrazole-5-carboxylic acid [Homo sapiens, Rattus norvegicus]; 3-methyl-4-[4-(trifluoromethyl)benzyl]-1H-pyrazole-5-carboxylic acid [Homo sapiens, Rattus norvegicus]; 3-methyl-4-[[4'-(trifluoromethoxy)biphenyl-3-yl]methyl]-1H-pyrazole-5-carboxylic acid [Homo sapiens, Rattus norvegicus]; 3-methyl-4-[[4'-(trifluoromethoxy)biphenyl-4-yl]methyl]-1H-pyrazole-5-carboxylic acid [Homo sapiens, Rattus norvegicus]; 3-methyl-4-[[4'-(trifluoromethyl)biphenyl-3-yl]methyl]-1H-pyrazole-5-carboxylic acid [Homo sapiens, Rattus norvegicus]; 3-methyl-4-[[4'-(trifluoromethyl)biphenyl-4-yl]methyl]-1H-pyrazole-5-carboxylic acid [Homo sapiens, Rattus norvegicus]; 4-(1-benzofuran-2-ylmethyl)-3-methyl-1H-pyrazole-5-carboxylic acid [Homo sapiens, Rattus norvegicus]; 4-(1-benzothiophen-2-ylmethyl)-3-methyl-1H-pyrazole-5-carboxylic acid [Homo sapiens, Rattus norvegicus]; 4-(3-carbamoylbenzyl)-3-methyl-1H-pyrazole-5-carboxylic acid [Homo sapiens, Rattus norvegicus]; 4-(3-carboxybenzyl)-3-methyl-1H-pyrazole-5-carboxylic acid [Homo sapiens, Rattus norvegicus]; 4-(3-cyanobenzyl)-3-methyl-1H-pyrazole-5-carboxylic acid [Homo sapiens, Rattus norvegicus]; 4-(3-fluorobenzyl)-3-methyl-1H-pyrazole-5-carboxylic acid [Homo sapiens, Rattus norvegicus]; 4-(4'-fluorobiphenyl-3-yl)-3-methyl-1H-pyrazole-5-carboxylic acid [Homo sapiens, Rattus norvegicus]; 4-(4'-fluorobiphenyl-4-yl)-3-methyl-1H-pyrazole-5-carboxylic acid [Homo sapiens, Rattus norvegicus]; 4-(4-carbamoylbenzyl)-3-methyl-1H-pyrazole-5-carboxylic acid [Homo sapiens, Rattus norvegicus]; 4-(4-carboxybenzyl)-3-methyl-1H-pyrazole-5-carboxylic acid [Homo sapiens, Rattus norvegicus]; 4-(4-cyanobenzyl)-3-methyl-1H-pyrazole-5-carboxylic acid [Homo sapiens, Rattus norvegicus]; 4-(4-fluorobenzyl)-3-methyl-1H-pyrazole-5-carboxylic acid [Homo sapiens, Rattus norvegicus]; 4-(4-fluorophenyl)-3-methyl-1H-pyrazole-5-carboxylic acid [Homo sapiens, Rattus norvegicus]; 4-[(2'-fluorobiphenyl-3-yl)methyl]-3-methyl-1H-pyrazole-5-carboxylic acid [Homo sapiens, Rattus norvegicus]; 4-[(3'-fluorobiphenyl-3-yl)methyl]-3-methyl-1H-pyrazole-5-carboxylic acid [Homo sapiens, Rattus norvegicus]; 4-[(4'-carbamoylbiphenyl-3-yl)methyl]-3-methyl-1H-pyrazole-5-carboxylic acid [Homo sapiens, Rattus norvegicus]; 4-[(4'-carboxybiphenyl-3-yl)methyl]-3-methyl-1H-pyrazole-5-carboxylic acid [Homo sapiens, Rattus norvegicus]; 4-[(4'-cyanobiphenyl-3-yl)methyl]-3-methyl-1H-pyrazole-5-carboxylic acid [Homo sapiens, Rattus norvegicus]
Inhibitors (-): 4-[(4'-fluorobiphenyl-2-yl)methyl]-3-methyl-1H-pyrazole-5-carboxylic acid [Homo sapiens, Rattus norvegicus]; 4-[(4'-fluorobiphenyl-3-yl)methyl]-3-methyl-1H-pyrazole-5-carboxylic acid [Homo sapiens, Rattus norvegicus]; 4-[(4'-fluorobiphenyl-4-yl)methyl]-3-methyl-1H-pyrazole-5-carboxylic acid [Homo sapiens, Rattus norvegicus]; 4-[2-(4'-fluorobiphenyl-3-yl)ethyl]-3-methyl-1H-pyrazole-5-carboxylic acid [Homo sapiens, Rattus norvegicus]; 4-[2-(4'-fluorobiphenyl-4-yl)ethyl]-3-methyl-1H-pyrazole-5-carboxylic acid [Homo sapiens, Rattus norvegicus]; 4-[2-(4-fluorophenyl)ethyl]-3-methyl-1H-pyrazole-5-carboxylic acid [Homo sapiens, Rattus norvegicus]; 4-[2-(biphenyl-4-yl)ethyl]-3-methyl-1H-pyrazole-5-carboxylic acid [Rattus norvegicus]; 4-[[4'-(2-amino-2-oxoethyl)biphenyl-3-yl]methyl]-3-methyl-1H-pyrazole-5-carboxylic acid [Homo sapiens, Rattus norvegicus]; 4-[[4-(4-fluorophenyl)pyridin-2-yl]methyl]-3-(2-phenylethyl)-1H-pyrazole-5-carboxylic acid [Homo sapiens, Rattus norvegicus]; 4-[[4-(4-fluorophenyl)pyridin-2-yl]methyl]-3-(propan-2-yl)-1H-pyrazole-5-carboxylic acid [Homo sapiens, Rattus norvegicus]; 4-[[4-(4-fluorophenyl)pyridin-2-yl]methyl]-3-phenyl-1H-pyrazole-5-carboxylic acid [Homo sapiens, Rattus norvegicus]; development of selective inhibitors of Hao2 from screening of a compound library, overview [Homo sapiens, Rattus norvegicus]
IC50: 0.0002 mM for 4-(3-fluorobenzyl)-3-methyl-1H-pyrazole-5-carboxylic acid (pH and temperature not specified in the publication) [Rattus norvegicus]; 0.0002 mM for 4-[(4'-carbamoylbiphenyl-3-yl)methyl]-3-methyl-1H-pyrazole-5-carboxylic acid (pH and temperature not specified in the publication) [Rattus norvegicus]; 0.0002 mM for 3-methyl-4-(naphthalen-1-ylmethyl)-1H-pyrazole-5-carboxylic acid (pH and temperature not specified in the publication) [Rattus norvegicus]; 0.0003 mM for 4-[(4'-fluorobiphenyl-3-yl)methyl]-3-methyl-1H-pyrazole-5-carboxylic acid (pH and temperature not specified in the publication) [Rattus norvegicus]; 0.0003 mM for 4-(1-benzothiophen-2-ylmethyl)-3-methyl-1H-pyrazole-5-carboxylic acid (pH and temperature not specified in the publication) [Rattus norvegicus]; 0.0003 mM for 3-methyl-4-[3-(trifluoromethyl)benzyl]-1H-pyrazole-5-carboxylic acid (pH and temperature not specified in the publication) [Rattus norvegicus]; 0.0003 mM for 3-methyl-4-[[4'-(trifluoromethoxy)biphenyl-3-yl]methyl]-1H-pyrazole-5-carboxylic acid (pH and temperature not specified in the publication) [Rattus norvegicus]; 0.0003 mM for 4-[(4'-cyanobiphenyl-3-yl)methyl]-3-methyl-1H-pyrazole-5-carboxylic acid (pH and temperature not specified in the publication) [Rattus norvegicus]; 0.0003 mM for 3-methyl-4-[3-(pyridin-4-yl)benzyl]-1H-pyrazole-5-carboxylic acid (pH and temperature not specified in the publication) [Rattus norvegicus]; 0.0003 mM for 3-ethyl-4-[[4-(4-fluorophenyl)pyridin-2-yl]methyl]-1H-pyrazole-5-carboxylic acid (pH and temperature not specified in the publication) [Rattus norvegicus]; 0.0004 mM for 4-[(4'-fluorobiphenyl-4-yl)methyl]-3-methyl-1H-pyrazole-5-carboxylic acid (pH and temperature not specified in the publication) [Rattus norvegicus]; 0.0004 mM for 3-methyl-4-[[4'-(trifluoromethyl)biphenyl-3-yl]methyl]-1H-pyrazole-5-carboxylic acid (pH and temperature not specified in the publication) [Rattus norvegicus]; 0.0004 mM for 4-[[4'-(2-amino-2-oxoethyl)biphenyl-3-yl]methyl]-3-methyl-1H-pyrazole-5-carboxylic acid (pH and temperature not specified in the publication) [Rattus norvegicus]; 0.0004 mM for 3-methyl-4-[3-(pyridin-3-yl)benzyl]-1H-pyrazole-5-carboxylic acid (pH and temperature not specified in the publication) [Rattus norvegicus]; 0.0005 mM for 4-(3-cyanobenzyl)-3-methyl-1H-pyrazole-5-carboxylic acid (pH and temperature not specified in the publication) [Rattus norvegicus]; 0.0005 mM for 4-[(3'-fluorobiphenyl-3-yl)methyl]-3-methyl-1H-pyrazole-5-carboxylic acid (pH and temperature not specified in the publication) [Rattus norvegicus]; 0.0005 mM for 3-methyl-4-(4-phenoxybenzyl)-1H-pyrazole-5-carboxylic acid (pH and temperature not specified in the publication) [Rattus norvegicus]; 0.0005 mM for 4-[[4-(4-fluorophenyl)pyridin-2-yl]methyl]-3-(propan-2-yl)-1H-pyrazole-5-carboxylic acid (pH and temperature not specified in the publication) [Rattus norvegicus]; 0.0006 mM for 4-(4-cyanobenzyl)-3-methyl-1H-pyrazole-5-carboxylic acid (pH and temperature not specified in the publication) [Homo sapiens]; 0.0006 mM for 3-methyl-4-(3-phenoxybenzyl)-1H-pyrazole-5-carboxylic acid (pH and temperature not specified in the publication) [Rattus norvegicus]; 0.0007 mM for 4-(4-fluorobenzyl)-3-methyl-1H-pyrazole-5-carboxylic acid (pH and temperature not specified in the publication) [Rattus norvegicus]; 0.0007 mM for 3-methyl-4-[2-(trifluoromethoxy)benzyl]-1H-pyrazole-5-carboxylic acid (pH and temperature not specified in the publication) [Rattus norvegicus]; 0.0007 mM for 3-benzyl-4-[[4-(4-fluorophenyl)pyridin-2-yl]methyl]-1H-pyrazole-5-carboxylic acid (pH and temperature not specified in the publication) [Rattus norvegicus]; 0.0008 mM for 4-(4-carbamoylbenzyl)-3-methyl-1H-pyrazole-5-carboxylic acid (pH and temperature not specified in the publication) [Homo sapiens]; 0.0008 mM for 4-[[4-(4-fluorophenyl)pyridin-2-yl]methyl]-3-(2-phenylethyl)-1H-pyrazole-5-carboxylic acid (pH and temperature not specified in the publication) [Rattus norvegicus]
IC50: 0.0009 mM for 4-[2-(4'-fluorobiphenyl-4-yl)ethyl]-3-methyl-1H-pyrazole-5-carboxylic acid (pH and temperature not specified in the publication) [Rattus norvegicus]; 0.0009 mM for 4-[2-(4'-fluorobiphenyl-3-yl)ethyl]-3-methyl-1H-pyrazole-5-carboxylic acid (pH and temperature not specified in the publication) [Rattus norvegicus]; 0.0009 mM for 4-(3-carbamoylbenzyl)-3-methyl-1H-pyrazole-5-carboxylic acid (pH and temperature not specified in the publication) [Rattus norvegicus]; 0.0009 mM for 4-[(2'-fluorobiphenyl-3-yl)methyl]-3-methyl-1H-pyrazole-5-carboxylic acid (pH and temperature not specified in the publication) [Rattus norvegicus]; 0.00091 mM for 4-[2-(biphenyl-4-yl)ethyl]-3-methyl-1H-pyrazole-5-carboxylic acid (pH and temperature not specified in the publication) [Rattus norvegicus]; 0.00095 mM for 4-(4'-fluorobiphenyl-3-yl)-3-methyl-1H-pyrazole-5-carboxylic acid (pH and temperature not specified in the publication) [Homo sapiens]; 0.0011 mM for 3-methyl-4-[[4'-(trifluoromethyl)biphenyl-4-yl]methyl]-1H-pyrazole-5-carboxylic acid (pH and temperature not specified in the publication) [Rattus norvegicus]; 0.0011 mM for 4-[(4'-carboxybiphenyl-3-yl)methyl]-3-methyl-1H-pyrazole-5-carboxylic acid (pH and temperature not specified in the publication) [Rattus norvegicus]; 0.0011 mM for 3-methyl-4-(naphthalen-2-ylmethyl)-1H-pyrazole-5-carboxylic acid (pH and temperature not specified in the publication) [Rattus norvegicus]; 0.0011 mM for 4-[[4-(4-fluorophenyl)pyridin-2-yl]methyl]-3-phenyl-1H-pyrazole-5-carboxylic acid (pH and temperature not specified in the publication) [Homo sapiens]; 0.00113 mM for 4-(3-fluorobenzyl)-3-methyl-1H-pyrazole-5-carboxylic acid (pH and temperature not specified in the publication) [Homo sapiens]; 0.0012 mM for 3-ethoxy-4-[[4-(4-fluorophenyl)pyridin-2-yl]methyl]-1H-pyrazole-5-carboxylic acid (pH and temperature not specified in the publication) [Homo sapiens, Rattus norvegicus]; 0.0013 mM for 3-methyl-4-[2-(trifluoromethyl)benzyl]-1H-pyrazole-5-carboxylic acid (pH and temperature not specified in the publication) [Rattus norvegicus]; 0.0013 mM for 3-methyl-4-[4-(trifluoromethoxy)benzyl]-1H-pyrazole-5-carboxylic acid (pH and temperature not specified in the publication) [Rattus norvegicus]; 0.00135 mM for 4-(4-fluorophenyl)-3-methyl-1H-pyrazole-5-carboxylic acid (pH and temperature not specified in the publication) [Rattus norvegicus]; 0.0017 mM for 3-methyl-4-(quinolin-2-ylmethyl)-1H-pyrazole-5-carboxylic acid (pH and temperature not specified in the publication) [Rattus norvegicus]; 0.0018 mM for 4-[[4-(4-fluorophenyl)pyridin-2-yl]methyl]-3-phenyl-1H-pyrazole-5-carboxylic acid (pH and temperature not specified in the publication) [Rattus norvegicus]; 0.002 mM for 3-methyl-4-[[4'-(trifluoromethoxy)biphenyl-4-yl]methyl]-1H-pyrazole-5-carboxylic acid (pH and temperature not specified in the publication) [Rattus norvegicus]; 0.0021 mM for 4-[[4-(4-fluorophenyl)pyridin-2-yl]methyl]-3-(propan-2-yl)-1H-pyrazole-5-carboxylic acid (pH and temperature not specified in the publication) [Homo sapiens]; 0.0022 mM for 4-[[4'-(2-amino-2-oxoethyl)biphenyl-3-yl]methyl]-3-methyl-1H-pyrazole-5-carboxylic acid (pH and temperature not specified in the publication) [Homo sapiens]; 0.0022 mM for 3-methyl-4-(quinolin-2-ylmethyl)-1H-pyrazole-5-carboxylic acid (pH and temperature not specified in the publication) [Homo sapiens]; 0.0023 mM for 3-methyl-4-[2-(trifluoromethoxy)benzyl]-1H-pyrazole-5-carboxylic acid (pH and temperature not specified in the publication) [Homo sapiens]; 0.003 mM for 4-(3-carboxybenzyl)-3-methyl-1H-pyrazole-5-carboxylic acid (pH and temperature not specified in the publication) [Homo sapiens]; 0.0031 mM for 4-(4-fluorophenyl)-3-methyl-1H-pyrazole-5-carboxylic acid (pH and temperature not specified in the publication) [Homo sapiens]; 0.0032 mM for 4-(4-carboxybenzyl)-3-methyl-1H-pyrazole-5-carboxylic acid (pH and temperature not specified in the publication) [Homo sapiens]; 0.0032 mM for 4-[(4'-carboxybiphenyl-3-yl)methyl]-3-methyl-1H-pyrazole-5-carboxylic acid (pH and temperature not specified in the publication) [Homo sapiens]
IC50: 0.0042 mM for 4-[[4-(4-fluorophenyl)pyridin-2-yl]methyl]-3-(2-phenylethyl)-1H-pyrazole-5-carboxylic acid (pH and temperature not specified in the publication) [Homo sapiens]; 0.00427 mM for 3-methyl-4-(2-phenylethyl)-1H-pyrazole-5-carboxylic acid (pH and temperature not specified in the publication) [Rattus norvegicus]; 0.0051 mM for 3-methyl-4-[[4'-(trifluoromethyl)biphenyl-4-yl]methyl]-1H-pyrazole-5-carboxylic acid (pH and temperature not specified in the publication) [Homo sapiens]; 0.0052 mM for 4-[2-(4-fluorophenyl)ethyl]-3-methyl-1H-pyrazole-5-carboxylic acid (pH and temperature not specified in the publication) [Homo sapiens]; 0.0052 mM for 4-[(2'-fluorobiphenyl-3-yl)methyl]-3-methyl-1H-pyrazole-5-carboxylic acid (pH and temperature not specified in the publication) [Homo sapiens]; 0.00523 mM for 3-methyl-4-[3-(trifluoromethyl)benzyl]-1H-pyrazole-5-carboxylic acid (pH and temperature not specified in the publication) [Homo sapiens]; 0.0054 mM for 4-[2-(4'-fluorobiphenyl-4-yl)ethyl]-3-methyl-1H-pyrazole-5-carboxylic acid (pH and temperature not specified in the publication) [Homo sapiens]; 0.0054 mM for 3-ethyl-4-[[4-(4-fluorophenyl)pyridin-2-yl]methyl]-1H-pyrazole-5-carboxylic acid (pH and temperature not specified in the publication) [Homo sapiens]; 0.0062 mM for 4-(3-cyanobenzyl)-3-methyl-1H-pyrazole-5-carboxylic acid (pH and temperature not specified in the publication) [Homo sapiens]; 0.00634 mM for 3-methyl-4-[[4'-(trifluoromethoxy)biphenyl-3-yl]methyl]-1H-pyrazole-5-carboxylic acid (pH and temperature not specified in the publication) [Homo sapiens]; 0.00714 mM for 4-(4-fluorobenzyl)-3-methyl-1H-pyrazole-5-carboxylic acid (pH and temperature not specified in the publication) [Homo sapiens]; 0.0073 mM for 3-methyl-4-[4-(trifluoromethoxy)benzyl]-1H-pyrazole-5-carboxylic acid (pH and temperature not specified in the publication) [Homo sapiens]; 0.0076 mM for 4-(3-carboxybenzyl)-3-methyl-1H-pyrazole-5-carboxylic acid (pH and temperature not specified in the publication) [Rattus norvegicus]; 0.00812 mM for 3-methyl-4-(naphthalen-2-ylmethyl)-1H-pyrazole-5-carboxylic acid (pH and temperature not specified in the publication) [Homo sapiens]; 0.0083 mM for 4-(1-benzothiophen-2-ylmethyl)-3-methyl-1H-pyrazole-5-carboxylic acid (pH and temperature not specified in the publication) [Homo sapiens]; 0.0083 mM for 3-methyl-4-[[4'-(trifluoromethyl)biphenyl-3-yl]methyl]-1H-pyrazole-5-carboxylic acid (pH and temperature not specified in the publication) [Homo sapiens]; 0.0088 mM for 4-(3-carbamoylbenzyl)-3-methyl-1H-pyrazole-5-carboxylic acid (pH and temperature not specified in the publication) [Homo sapiens]; 0.00912 mM for 3-methyl-4-[4-(trifluoromethyl)benzyl]-1H-pyrazole-5-carboxylic acid (pH and temperature not specified in the publication) [Homo sapiens]; 0.0095 mM for 4-[2-(4'-fluorobiphenyl-3-yl)ethyl]-3-methyl-1H-pyrazole-5-carboxylic acid (pH and temperature not specified in the publication) [Homo sapiens]; 0.0095 mM for 3-methyl-4-(2-phenoxybenzyl)-1H-pyrazole-5-carboxylic acid (pH and temperature not specified in the publication) [Homo sapiens]; 0.0104 mM for 3-methyl-4-(4-phenoxybenzyl)-1H-pyrazole-5-carboxylic acid (pH and temperature not specified in the publication) [Homo sapiens]; 0.0107 mM for 3-methyl-4-(2-phenoxybenzyl)-1H-pyrazole-5-carboxylic acid (pH and temperature not specified in the publication) [Rattus norvegicus]; 0.0108 mM for 3-benzyl-4-[[4-(4-fluorophenyl)pyridin-2-yl]methyl]-1H-pyrazole-5-carboxylic acid (pH and temperature not specified in the publication) [Homo sapiens]; 0.01125 mM for 4-[(4'-fluorobiphenyl-4-yl)methyl]-3-methyl-1H-pyrazole-5-carboxylic acid (pH and temperature not specified in the publication) [Homo sapiens]; 0.0113 mM for 3-methyl-4-[[4'-(trifluoromethoxy)biphenyl-4-yl]methyl]-1H-pyrazole-5-carboxylic acid (pH and temperature not specified in the publication) [Homo sapiens]; 0.0116 mM for 4-[(4'-fluorobiphenyl-2-yl)methyl]-3-methyl-1H-pyrazole-5-carboxylic acid (pH and temperature not specified in the publication) [Homo sapiens]
IC50: 0.0124 mM for 3-methyl-4-(3-phenoxybenzyl)-1H-pyrazole-5-carboxylic acid (pH and temperature not specified in the publication) [Homo sapiens]; 0.0134 mM for 3-methyl-4-[2-(trifluoromethyl)benzyl]-1H-pyrazole-5-carboxylic acid (pH and temperature not specified in the publication) [Homo sapiens]; 0.0135 mM for 4-[(4'-cyanobiphenyl-3-yl)methyl]-3-methyl-1H-pyrazole-5-carboxylic acid (pH and temperature not specified in the publication) [Homo sapiens]; 0.0135 mM for 3-methyl-4-[3-(pyridin-4-yl)benzyl]-1H-pyrazole-5-carboxylic acid (pH and temperature not specified in the publication) [Homo sapiens]; 0.0137 mM for 4-(4'-fluorobiphenyl-4-yl)-3-methyl-1H-pyrazole-5-carboxylic acid (pH and temperature not specified in the publication) [Rattus norvegicus]; 0.0166 mM for 4-[(4'-fluorobiphenyl-3-yl)methyl]-3-methyl-1H-pyrazole-5-carboxylic acid (pH and temperature not specified in the publication) [Homo sapiens]; 0.0186 mM for 4-[(4'-carbamoylbiphenyl-3-yl)methyl]-3-methyl-1H-pyrazole-5-carboxylic acid (pH and temperature not specified in the publication) [Homo sapiens]; 0.0196 mM for 4-(4'-fluorobiphenyl-4-yl)-3-methyl-1H-pyrazole-5-carboxylic acid (pH and temperature not specified in the publication) [Homo sapiens]; 0.0205 mM for 4-[(3'-fluorobiphenyl-3-yl)methyl]-3-methyl-1H-pyrazole-5-carboxylic acid (pH and temperature not specified in the publication) [Homo sapiens]; 0.0217 mM for 4-[(4'-fluorobiphenyl-2-yl)methyl]-3-methyl-1H-pyrazole-5-carboxylic acid (pH and temperature not specified in the publication) [Rattus norvegicus]; 0.0226 mM for 3-methyl-4-(naphthalen-1-ylmethyl)-1H-pyrazole-5-carboxylic acid (pH and temperature not specified in the publication) [Homo sapiens]; 0.0267 mM for 4-(1-benzofuran-2-ylmethyl)-3-methyl-1H-pyrazole-5-carboxylic acid (pH and temperature not specified in the publication) [Homo sapiens]; 0.0315 mM for 3-methyl-4-[3-(pyridin-3-yl)benzyl]-1H-pyrazole-5-carboxylic acid (pH and temperature not specified in the publication) [Homo sapiens]; 0.0318 mM for 4-[2-(4-fluorophenyl)ethyl]-3-methyl-1H-pyrazole-5-carboxylic acid (pH and temperature not specified in the publication) [Rattus norvegicus]; 0.0339 mM for 4-(4-cyanobenzyl)-3-methyl-1H-pyrazole-5-carboxylic acid (pH and temperature not specified in the publication) [Rattus norvegicus]; 0.0357 mM for 3-methyl-4-[4-(trifluoromethyl)benzyl]-1H-pyrazole-5-carboxylic acid (pH and temperature not specified in the publication) [Rattus norvegicus]; 0.0358 mM for 4-(4'-fluorobiphenyl-3-yl)-3-methyl-1H-pyrazole-5-carboxylic acid (pH and temperature not specified in the publication) [Rattus norvegicus]; 0.0407 mM for 4-(4-carboxybenzyl)-3-methyl-1H-pyrazole-5-carboxylic acid (pH and temperature not specified in the publication) [Rattus norvegicus]; 0.048 mM for 4-(1-benzofuran-2-ylmethyl)-3-methyl-1H-pyrazole-5-carboxylic acid (pH and temperature not specified in the publication) [Rattus norvegicus]; 11 mM for 4-(4-carbamoylbenzyl)-3-methyl-1H-pyrazole-5-carboxylic acid (pH and temperature not specified in the publication) [Rattus norvegicus]
Function: evolution (the enzyme is a member of the flavoenzyme family) [Homo sapiens, Rattus norvegicus]
Localisation: peroxisome [Homo sapiens, Rattus norvegicus]
Source tissue: kidney [Homo sapiens, Rattus norvegicus]; liver [Homo sapiens, Rattus norvegicus]

Schmitz, J.; Srikanth, N.V.; Huedig, M.; Poschmann, G.; Lercher, M.J.; Maurino, V.G. The ancestors of diatoms evolved a unique mitochondrial dehydrogenase to oxidize photorespiratory glycolate (2017), Photosynth. Res., 132, 183-196.
Organisms: Phaeodactylum tricornutum
Natural substrates and products: glycolate + acceptor -> glyoxylate + reduced acceptor
Substrates and products: glycolate + phenazine methosulfate -> glyoxylate + reduced phenazine methosulfate; L-lactate + phenazine methosulfate -> ? + reduced phenazine methosulfate; the enzyme is not able to metabolize D-lactate
Cofactors: FMN
Localisation: mitochondrion

Li, X.; Knight, J.; Fargue, S.; Buchalski, B.; Guan, Z.; Inscho, E.W.; Liebow, A.; Fitzgerald, K.; Querbes, W.; Todd Lowther, W.; Holmes, R.P. Metabolism of (13)C5-hydroxyproline in mouse models of primary hyperoxaluria and its inhibition by RNAi therapeutics targeting liver glycolate oxidase and hydroxyproline dehydrogenase (2016), Biochim. Biophys. Acta, 1862, 233-239 .
Organisms: Mus musculus, Mus musculus C57BL/6J
Natural substrates and products: glycolate + O2 -> glyoxylate + H2O2 [Mus musculus, Mus musculus C57BL/6J]
Function: malfunction (evaluation of the potential of siRNAs targeting the synthesis of liver glycolate oxidase or hydroxyproline dehydrogenase formulated in lipid nanoparticles, to reduce urinary oxalate excretion in Agxt KO mice. The siRNA targeting glycolate oxidase blocks a downstream step and prevents the synthesis of glyoxylate from glycolate in the liver. The ability of such siRNAs to reduce urinary oxalate in the mouse model suggests that this approach is promising for the treatment of primary hyperoxalurias, PH, particularly PH type I, in humans) [Mus musculus]
Localisation: peroxisome [Mus musculus]
Source tissue: hepatocyte [Mus musculus]; liver [Mus musculus]
Variants: enzyme knockout by specific siRNA targeting the liver enzyme glycolate oxidase in wild-type leads to greatly decreased GO activity, 20fold increased urinary excretion of glycolate, and more than 2fold increased urinary oxalate excretion compared to controls. Treatment of mutant Agxt KO mice, that are deficient in liver alanine:glyoxylate aminotransferase, leads to significantly decreased urinary oxalate excretion, but substantially increased urinary glycolate excretion [Mus musculus]
pH optimum: 7.1 (assay at) [Mus musculus]
Application: medicine (the ability of such siRNAs to reduce urinary oxalate in the mouse model suggests that this approach is promising for the treatment of primary hyperoxalurias, PH, particularly PH type I, in humans, genes HYPDH and GO appear to be the best targets for reducing the production of glyoxylate and oxalate in PH patients) [Mus musculus]

Su, C.; Yu, L.; Yao, T.; Zeng, S. Cloning and expression of recombinant rat long-chain 2-hydroxy acid oxidase (2013), Chin. Pharmaceut. J., 48, 331-336 .
Organisms: Rattus norvegicus
Source tissue: kidney
Cloning: gene Hao2, isozymes beta1 and beta2, cloning from kidney, DNA and amino acid sequence determination and analysis, recombinant expression of His-tagged enzyme in Escherichia coli strain Rosetta (DE3) using vector pET28a
Purification: recombinant His-tagged enzyme from Escherichia coli strain Rosetta (DE3) by nickel affinity chromatography to high purity

Mattu, S.; Fornari, F.; Quagliata, L.; Perra, A.; Angioni, M.M.; Petrelli, A.; Menegon, S.; Morandi, A.; Chiarugi, P.; Ledda-Columbano, G.M.; Gramantieri, L.; Terracciano, L.; Giordano, S.; Columbano, A. The metabolic gene HAO2 is downregulated in hepatocellular carcinoma and predicts metastasis and poor survival (2016), J. Hepatol., 64, 891-898 .
Organisms: Homo sapiens, Mus musculus, Mus musculus C3H, Rattus norvegicus, Rattus norvegicus Fischer 344
Natural substrates and products: an (S)-2-hydroxy carboxylate + O2 -> a 2-oxo carboxylate + H2O2 [Rattus norvegicus, Homo sapiens, Mus musculus, Mus musculus C3H, Rattus norvegicus Fischer 344]
Cofactors: FMN (dependent on) [Rattus norvegicus, Homo sapiens, Mus musculus]
Function: evolution (the enzyme belongs to the family of L-2-hydroxy acid oxidases) [Rattus norvegicus, Homo sapiens, Mus musculus]; physiological function (L-2-hydroxy acid oxidases are flavin mononucleotide-dependent peroxisomal enzymes, responsible for the oxidation of L-2-hydroxy acids to ketoacids, resulting in the formation of hydrogen peroxide. Oncosuppressive role of HAO2 in hepatocarcinogenesis) [Rattus norvegicus, Homo sapiens, Mus musculus]
Expression: down-regulated (the metabolic gene HAO2 is downregulated in hepatocellular carcinoma. Hao2 downregulation is species- and etiology-independent in humans and rodents) [Rattus norvegicus, Homo sapiens, Mus musculus]
Localisation: peroxisome [Rattus norvegicus, Homo sapiens, Mus musculus]
Source tissue: hepatocellular carcinoma cell (HAO2 is downregulated) [Mus musculus]; hepatocellular carcinoma cell (Hao2 is highly significantly downregulated in 12/12 HCCs developed by the CMD protocol and in 16/16 HCCs generated by chronic DENA treatment) [Rattus norvegicus]; hepatocellular carcinoma cell (HAO2 mRNA levels are strongly downregulated in two distinct series of human HCCs, when compared to both normal and cirrhotic peritumoral liver, overview) [Homo sapiens]; liver [Rattus norvegicus, Homo sapiens, Mus musculus]
Variants: Rattus norvegicus hepatocellular carcinoma cells are transduced by a HAO2 encoding lentiviral vector and grafted in mice [Rattus norvegicus, Mus musculus]
Cloning: gene HAO2, quantitative RT-PCR enzyme expression analysis [Rattus norvegicus, Homo sapiens, Mus musculus]
Application: diagnostics (the metabolic gene HAO2 is downregulated in hepatocellular carcinoma and predicts metastasis and poor survival. Dysregulation of HAO2 is a very early event in the development of hepatocellular carcinoma and it may represent a useful diagnostic and prognostic marker for human hepatocellular carcinoma) [Homo sapiens]

Cao, Y.; Han, S.; Yu, L.; Qian, H.; Chen, J.Z. MD and QM/MM studies on long-chain L-alpha-hydroxy acid oxidase substrate binding features and oxidation mechanism (2014), J. Phys. Chem. B, 118, 5406-5417 .
Organisms: Rattus norvegicus
Reaction and mechanism: an (S)-2-hydroxy carboxylate + O2 = a 2-oxo carboxylate + H2O2 (reaction mechanism, quantum mechanics/molecular mechanics calculations and molecular dynamics simulations, overview. LCHAO-catalyzed dehydrogenation of L-lactate is a stepwise catalytic reaction in a hydride transfer mechanism but not a carbanion mechanism. In contrast to the wild-type enzyme, the mutant Y129F LCHAO catalyzes the oxidation of L-lactate in one step)
Natural substrates and products: (S)-lactate + O2 -> pyruvate + H2O2; an (S)-2-hydroxy carboxylate + O2 -> a 2-oxo carboxylate + H2O2; long-chain L-alpha-hydroxy acid oxidase (LCHAO) is a FMN-dependent oxidase that dehydrogenates L-alpha-hydroxy acids to oxo acids
Cofactors: FMN (dependent on)
Inhibitors (-): 4-carboxy-5-[(4-chlorophenyl)sulfanyl]-1,2,3-thiadiazole (CCPST)
Function: evolution (the enzyme belongs to the family of L-2-hydroxy acid oxidases); the key residue Tyr129 in the active site of LCHAO does affect L-lactate binding to LCHAO but plays an important role on the catalytic reaction process through an H-bond interaction. Generation of a structural model of LCHAO-FMN-lactate. The active site informed by residues Phe23, Tyr129, Asp157, Arg164, Lys223, His247, and Arg250
Variants: Y129F (site-directed mutagenesis of the key active site residue, the mutant enzymes shows highly reduced kcat but unaltered Km value compared to wild-type enzyme, modeling of the hydride transfer of mutant enzyme with bound FMN and lactate, the missing H-bond changes the mechanism of the LCHAO Y129F mutant catalyzed oxidation reaction)
Crystal structure: analysis of the crystal structure of enzyme LCHAO in complex with cofactor FMN and inhibitor 4-carboxy-5-[(4-chlorophenyl)sulfanyl]-1,2,3-thiadiazole (CCPST) at 1.3 A resolution

Esser, C.; Kuhn, A.; Groth, G.; Lercher, M.J.; Maurino, V.G. Plant and animal glycolate oxidases have a common eukaryotic ancestor and convergently duplicated to evolve long-chain 2-hydroxy acid oxidases (2014), Mol. Biol. Evol., 31, 1089-1101 .
Organisms: Arabidopsis thaliana
Natural substrates and products: 2-hydroxycaproate + O2 -> 2-oxocaproate + H2O2; 2-hydroxycaprylate + O2 -> 2-oxocaprylate + H2O2; 2-hydroxypalmitate + O2 -> 2-oxopalmitate + H2O2; an (S)-2-hydroxy carboxylate + O2 -> a 2-oxo carboxylate + H2O2; L-lactate + O2 -> pyruvate + H2O2
Substrates and products: 2-hydroxydodecanoate + O2 -> 2-oxododecanoate + H2O2; 2-hydroxyisocaproate + O2 -> 2-oxoisocaproate + H2O2; isoleucic acid + O2 -> ? + H2O2; isozyme lHAOX1 displays the highest activity with the long-chain fatty acid 2-hydroxyhexadecanoic acid (2-hydroxypalmitic acid) and has intermediate activity with 2-hydroxyhexanoic acid (2-hydroxycaproic acid), 2-hydroxyoctanoic acid (2-hydroxycaprylic acid), and the short-chain hydroxyacid L-lactate. With much lower activity, it can also use glycolate, leucic acid, valic acid, and isoleucic acid as substrates. No activity with 2-hydroxyhexadecanoic acid and D-lactate; isozyme lHAOX2 exhibits the highest activity with leucic acid. It shows intermediate activity with 2-hydroxyhexanoic acid and 2-hydroxyoctanoic acid. lHAOX2 displays lower activity with 2-hydroxydodecanoic acid, valic acid, and isoleucic acid and poor activity with glycolate and L-lactate. No activity with 2-hydroxyhexadecanoic acid and D-lactate; valic acid + O2 -> ? + H2O2
Function: evolution (enzyme glycolate oxidase, GOX, belongs to the gene family of (L)-2-hydroxyacid-oxidases ((L)-2-HAOX). In addition to GOX, plants possess (L)-2-HAOX proteins with different specificities for medium- and long-chain hydroxyacids (lHAOX), likely involved in fatty acid and protein catabolism. Vertebrates possess lHAOX proteins acting on similar substrates as plant lHAOX. The existence of GOX and lHAOX subfamilies in both plants and animals is not due to shared ancestry but is the result of convergent evolution in the two most complex eukaryotic lineages. Duplication and diversification occurred independently at the base of deuterostomia and at the base of vascular plants. The biological role of plantae (L)-2-HAOX in photorespiration evolved by coopting an existing peroxisomal protein, targeting sequences and predicted substrate specificities, phylogenetic analysis and tree, hypothesis for the evolution of the (L)-2-HAOX gene family, overview. Convergent evolution in vascular plants and deuterostomia); evolution (enzyme glycolate oxidase, GOX, belongs to the gene family of (L)-2-hydroxyacid-oxidases ((L)-2-HAOX). The encoding gene is thought to have originated from endosymbiotic gene transfer between the eukaryotic host and the cyanobacterial endosymbiont at the base of plantae. Animals also possess GOX activities. Plant and animal GOX belong to the gene family of (L)-2-hydroxyacid-oxidases ((L)-2-HAOX). In addition to GOX, plants possess (L)-2-HAOX proteins with different specificities for medium- and long-chain hydroxyacids (lHAOX), likely involved in fatty acid and protein catabolism. The biological role of plantae (L)-2-HAOX in photorespiration evolved by coopting an existing peroxisomal protein, targeting sequences and predicted substrate specificities, phylogenetic analysis and tree, hypothesis for the evolution of the (L)-2-HAOX gene family, overview); structure homology modeling of Arabidopsis thaliana GOX1 based on the crystal structure of Spinacia oleracea GOX, PDB ID 1GOX; structure homology modeling of Arabidopsis thaliana lHAOX1 based on the crystal structure of Spinacia oleracea GOX, PDB ID 1GOX; structure homology modeling of Arabidopsis thaliana lHAOX2 based on the crystal structure of Spinacia oleracea GOX, PDB ID 1GOX; physiological function (glycolate oxidase (GOX) is a crucial enzyme of plant photorespiration)
Localisation: peroxisome
Subunits: x * 39900, recombinant enzyme without tag, SDS-PAGE; x * 40100, recombinant enzyme without tag, SDS-PAGE
pH optimum: 6.5 (assay at); 7.5 (assay at)
Temperature optimum: 25 °C (assay at)
Cloning: genes Glo1, sequence comparisons, phylogenetic analysis and tree; genes Glo3, sequence comparisons, phylogenetic analysis and tree, recombinant expression of His-tagged enzyme in Escherichia coli strain BLR (DE3) pLysS; genes Glo4, sequence comparisons, phylogenetic analysis and tree, recombinant expression of His-tagged enzyme in Escherichia coli strain BLR DE3 pLysS
Purification: recombinant His-tagged enzyme from Escherichia coli strain BLR DE3 pLysS by nickel affinity chromatography and desalting gel filtration to homogeneity; recombinant His-tagged enzyme from Escherichia coli strain BLR(DE3) pLysS by nickel affinity chromatography and desalting gel filtration to homogeneity

Enzyme: EC 1.1.3.15: (S)-2-hydroxy-acid oxidase.
Liu 2012, Names used: lactate oxidase; LOX
Barawkar 2012, Names used: Hao2 [Homo sapiens, Rattus norvegicus]; long chain L-2-hydroxy acid oxidase 2 [Homo sapiens, Rattus norvegicus]
Schmitz 2017, Protein: PHATRDRAFT_50804 (B7FUG8)
Schmitz 2017, Names used: glycolate oxidase; GO1
Li 2016, Protein: Hao1 (Q9WU19) [Mus musculus, Mus musculus C57BL/6J]
Li 2016, Names used: glycolate oxidase [Mus musculus]; HAO1 [Mus musculus]
Su 2013, Protein: Hao2 (Q07523)
Su 2013, Names used: Hao2; long-chain 2-hydroxy acid oxidase
Mattu 2016, Protein: HAO2 (Q9NYQ3) [Homo sapiens]; Hao2 (Q9NYQ2) [Mus musculus, Mus musculus C3H]; Hao2 (Q07523) [Rattus norvegicus, Rattus norvegicus Fischer 344]
Mattu 2016, Names used: Hao2 [Rattus norvegicus, Homo sapiens, Mus musculus]
Cao 2014, Protein: Hao2 (Q07523)
Cao 2014, Names used: Hao2; LCHAO; long-chain L-alpha-hydroxy acid oxidase
Esser 2014, Protein: GLO3 (Q24JJ8), GLO4 (Q9LJH5), GLO1 (Q9LRR9)
Esser 2014, Names used: (L)-2-HAOX; Glo1; GLO3; Glo4; glycolate oxidase; GOX1; lHAOX1; lHAOX2; long-chain 2-hydroxy acid oxidase